Ligand: capivasertib
Type: synthetic organic, approved drug

Targets:
1. AKT serine/threonine kinase 1 [AKT1] (inhibitor, inhibition; pIC50 7.6; human; PMID 31298542)
2. AKT serine/threonine kinase 1 [AKT1] (inhibitor, inhibition; pIC50 8.5; human; PMID 23394218)
3. AKT serine/threonine kinase 2 [AKT2] (inhibitor, inhibition; pIC50 8.1; human; PMID 23394218)
4. AKT serine/threonine kinase 3 [AKT3] (inhibitor, inhibition; pIC50 8.1; human; PMID 23394218)